Structure of the Slit/Robo protein
Research Progress on Slit/Robo Pathway in Pancreatic Cancer: Emerging and Promising. Cheng Ding, et al. J Oncol. 2020;2020:2845906. PMC7341381, F1

Structure of the Slit/Robo protein. Robos are receptors of Slits proteins. Slit/Robo1/2 suppresses the activity of WNT/β-catenin, while the Robo3 is an inhibitor of Robo2.

Automatic matches of the figure's words to Homo sapiens gene names (unchecked): ROBO3, ROBO2, ROBO1, CTNNB1
